MNXR185377: reaction in the MetaNetX namespace

Reaction: CMP (MNXM1103302) + an N-acetyl-alpha-neuraminyl-(2->6)-beta-D-galactosyl-(1->4)-N-acetyl-beta-D-glucosaminyl-R (MNXM167020) = CMP-N-acetyl-beta-neuraminate (MNXM1103953) + beta-D-Galactosyl-1,4-N-acetyl-D-glucosaminyl-glycoprotein (MNXM1417)
Not balanced or not checked.

The same reaction in each source database:
- ModelSEED rxn43801: CMP-N-acetylneuraminate + beta-D-Galactosyl-1,4-N-acetyl-D-glucosaminyl-glycoprotein = CMP + H+ + an N-acetyl-alpha-neuraminyl-(2->6)-beta-D-galactosyl-(1->4)-N-acetyl-beta-D-glucosaminyl-R
